Gentamicins
Canis lupus familiaris, Comparative Toxicogenomics Database, MeSH D005839

Gentamicins results in increased expression of protein:
- CCL2, CST3, SPP1 (PMID 33290828)
- CLU, LCN2 (PMID 25034533)

Gentamicins results in increased expression of mRNA:
- CLU, LCN2 (PMID 25034533)
- MIR30A (PMID 33290828)

Gentamicins affects the expression of mRNA:
- MIR15B (PMID 33290828)

Effects on cell and tissue processes:
- Gentamicins results in decreased glomerular filtration, in Kidney Tubules (PMID 7354245)
